Pathway figure: BRAF(V600E) co-opts a conserved MHC class I internalization pathway to diminish antigen presentation and CD8+ T-cell recognition of melanoma
Paper: BRAF(V600E) co-opts a conserved MHC class I internalization pathway to diminish antigen presentation and CD8+ T-cell recognition of melanoma. Sherille D. Bradley, et al. Cancer Immunol Res. ;3(6):602-609. PMC4457616, F4
Automatic matches of the figure's words to Homo sapiens gene names (unchecked): MAP2K1, CD8B, CD8A, BRAF, MAP2K2

Caption: Oncogenic activating BRAF mutations (e.g., V600E) in melanoma cells drive the rapid and constitutive internalization of MHC-I molecules from the cell surface and their subsequent sequestration within LAMP1-positive endolysosomal compartments (left). This redistribution process requires the conserved serine-335 phosphorylation site (S) found within the cytoplasmic tail of MHC-I. Pharmaceutical inhibition of MAPK signaling can inhibit MHC-I internalization, thus altering the equilibrium and resulting in reduced endolysosomal sequestration and enhanced MHC-I surface expression within hours (right). This augmented MHC-I surface expression in turn leads to increased tumor cell recognition and function of melanoma antigen-specific CD8+ T cells.
